MNXR183584: reaction in the MetaNetX namespace

Reaction: Starch = Amylopectin + Alpha-Amyloses
Not balanced or not checked.
Compounds:
- Starch (MNXM725912; seedM:cpd28193)
- Amylopectin (MNXM733405; sabiorkM:5041), C30H52O26, charge 0, SMILES OC[C@H]1O[C@H](O[C@H]2[C@H](O)[C@@H](O)[C@@H](OC[C@H]3O[C@H](O[C@H]4[C@H](O)[C@@H](O)[C@@H](O)O[C@@H]4CO)[C@H](O)[C@@H](O)[C@@H]3O[C@H]3O[C@H](CO)[C@@H](O)[C@H](O)[C@H]3O)O[C@@H]2CO)[C@H](O)[C@@H](O)[C@@H]1O
- Alpha-Amyloses (MNXM744293; seedM:cpd36779), C16H28O10*2, charge 0, SMILES [*]CC1C(CO)OC(COCC2C(CO)OC(CO[*])C(O)C2O)C(O)C1O

The same reaction in each source database:
- ModelSEED rxn40630: Amylopectin + Alpha-Amyloses = Starch
